# pyrR to pyrE operon

Organism: Bacillus subtilis 168
Source: SubtiWiki

Genes in order:
1. pyrR (BSU_15470): transcriptional termination protein with minor uracil phosphoribosyltransferase activity
2. pyrP (BSU_15480): uracil permease
3. pyrB (BSU_15490): aspartate carbamoyltransferase
4. pyrC (BSU_15500): dihydroorotase
5. pyrAA (BSU_15510): carbamoyl-phosphate synthetase (glutaminase subunit)
6. pyrAB (BSU_15520): carbamoyl-P synthetase (catalytic subunit)
7. pyrK (BSU_15530): dihydroorotic acid dehydrogenase (electron transfer subunit)
8. pyrD (BSU_15540): dihydroorotic acid dehydrogenase (catalytic subunit)
9. pyrF (BSU_15550): orotidine-5-phosphate decarboxylase
10. pyrE (BSU_15560): orotate phosphoribosyltransferase

Termination: pyrR
Sigma factor: sigA
